NADPH:cytochrome-P-450 oxidoreductase
KEGG reaction R05102

[Equation]
Cytochrome P-450 oxidized form + NADPH <=> Cytochrome P-450 reduced form + NADP+ + H+

[Compounds]
* NADPH (C00005, C21H30N7O17P3)
* NADP+ (C00006, C21H29N7O17P3)
* H+ (C00080, H)
* Cytochrome P-450 oxidized form (C06109)
* Cytochrome P-450 reduced form (C06110)

[Substrate-product pairs]
* NADPH / NADP+ (RC00001)

[Enzymes]
* NADPH---hemoprotein reductase (EC 1.6.2.4)
